Caption: HSP70 in apoptotic signaling pathways. (A) HSP70 in intrinsic apoptosis. In TNF-α induced apoptosis, HSP70 inhibits JNK and p38, thus, preventing the translocation of Bax and Bid to the mitochondria [,,]. This blocks the release of cytochrome c to the cytosol and its formation of apoptosome complex with Apaf-1 and caspase-9. HSP70 may also disrupt the formation of apoptosome by binding to Apaf-1, preventing its association with procaspase-9 []. In addition, HSP70 stabilizes lysosomal membrane, inhibiting cathepsin release to the cytosol for the activation of intrinsic apoptotic pathway. (B) HSP70 in extrinsic apoptosis. HSP70 interacts with TRAIL-R1 and TRAIL-R2 and prevents the formation of DISC complex required for the initiation of extrinsic apoptosis. JNK, c-Jun N-terminal kinase; Cyt C, cytochrome c; Bax, Bcl-2-associated X protein; Bid, BH3 interacting-domain death agonist; p38, p38 mitogen-activated protein kinase; Apaf-1, apoptotic protease-activating factor 1; ASK, apoptosis signal-regulating kinase 1; TRAIL, TNF-related apoptosis-inducing ligand; TRAIL-R1/R2, TNF-related apoptosis-inducing ligand receptor 1/2; FADD, FAS-associated death domain (FADD).
Paper: HSP70 Multi-Functionality in Cancer. Zarema Albakova, et al. Cells. 2020 Mar;9(3):587. PMC7140411, F5
Pathway figure: HSP70 in apoptotic signaling pathways
